Reaction: coenzyme M (MNXM399) + dimethylamine (MNXM796) = methyl-coenzyme M (MNXM671) + monomethylamine (MNXM8882)
Not balanced or not checked.
Compounds:
- coenzyme M (MNXM399; chebi:58319), C2H5O3S2, charge -1, SMILES O=S(=O)([O-])CCS
- dimethylamine (MNXM796; chebi:58040), C2H8N, charge 1, SMILES C[NH2+]C
- methyl-coenzyme M (MNXM671; chebi:58286), C3H7O3S2, charge -1, SMILES CSCCS(=O)(=O)[O-]
- monomethylamine (MNXM8882; seedM:cpd15895)

The same reaction in each source database:
- ModelSEED: (CH3)2NH + CoM = Methyl CoM + monomethylamine

Names: Dimethylamine methyltransferase; DMAMT

Source identifiers: ModelSEED rxn10496
MetaNetX MNXR136362
